Reaction: a degraded product of von willebrand factor (MNXM17172) = Vonicog alfa (USAN) (MNXM4877)
Not balanced or not checked.

The same reaction in each source database:
- ModelSEED: Von-Willebrand-Factor = Degraded-Von-Willebrand-Factor

Names: vWF-cleaving protease; ADAMTS VWF cleaving metalloprotease; ADAMTS-13; ADAMTS13; ADAMTS13 endopeptidase; ADAMTS13 peptidase; RXN-11137.c; Upshaw factor; VWF-CP; vWF-degrading protease; von Willebrand factor cleaving protease
EC numbers: 3.4.24.87 (ADAMTS13 endopeptidase)
Source identifiers: ModelSEED rxn21427
MetaNetX MNXR175933
